deguelin
Mus musculus, Comparative Toxicogenomics Database, MeSH C107676

Deguelin results in increased phosphorylation of protein:
- Akt1, Plcg1, Prkaa1 (PMID 19901985)

Deguelin results in decreased phosphorylation of protein:
- Akt1 (PMID 16288123)

Interactions in context:
- deguelin inhibits the reaction [BDNF protein results in increased expression of PPP1R1B protein] (PMID 17209049)
- deguelin inhibits the reaction [TNF protein results in increased export of CSF1R protein] (PMID 34126350)
- deguelin inhibits the reaction [1-nitropyrene results in increased stability of CYP1A1 mRNA] (PMID 19961161)
- deguelin inhibits the reaction [Tetradecanoylphorbol Acetate results in increased expression of FOS mRNA] (PMID 9270009)
- deguelin inhibits the reaction [MYC protein results in increased activity of ODC1 protein] (PMID 9270009)
- deguelin inhibits the reaction [Tetradecanoylphorbol Acetate results in increased expression of ODC1 mRNA] (PMID 9270009, 9834970)

Effects on cell and tissue processes:
- deguelin inhibits the reaction [OVAL protein results in increased immunoglobulin production], in Serum (PMID 28529457)
- [Piperonyl Butoxide results in decreased insecticide catabolic process] which results in increased susceptibility to deguelin, in Hepatocytes, Cell Line, Tumor (PMID 9282833)
- deguelin inhibits the reaction [OVAL protein results in increased leukocyte migration involved in inflammatory response], in Lung, Eosinophils, Macrophages, Lymphocytes (PMID 28529457)
- deguelin analog results in increased positive regulation of cell death, in Hepatocytes, Cell Line, Tumor (PMID 9282833)
- deguelin analog results in increased positive regulation of cell death, in Neural Stem Cells, Cell Line, Tumor (PMID 9282833)
- deguelin results in increased positive regulation of cell death, in Hepatocytes, Cell Line, Tumor (PMID 9282833)
- deguelin results in increased positive regulation of cell death, in Neural Stem Cells, Cell Line, Tumor (PMID 9282833)
- deguelin results in increased positive regulation of cell death, in Hippocampus, Neurons, Cell Line (PMID 25976766)
- Piperonyl Butoxide inhibits the reaction [deguelin results in increased positive regulation of cell death], in Hepatocytes, Cell Line, Tumor (PMID 9282833)
